Equation: a 5-methyl-2'-deoxycytidine in DNA + 2-oxoglutarate + O2 = a 5-hydroxymethyl-2'-deoxycytidine in DNA + succinate + CO2
Left side:
- a 5-methyl-2'-deoxycytidine in DNA: GENERIC:11370; reactive part 5-methyl dCMP residue (CHEBI:85454)
- 2-oxoglutarate [2-oxoglutarate(2−)]: CHEBI:16810; formula C5H4O5, charge -2; SMILES O=C([O-])CCC(=O)C(=O)[O-]
- O2 [dioxygen]: CHEBI:15379; formula O2, charge 0; SMILES O=O
Right side:
- a 5-hydroxymethyl-2'-deoxycytidine in DNA: GENERIC:13315; reactive part 5-hydroxymethyldeoxycytidine 5'-phosphate residue (CHEBI:136731)
- succinate [succinate(2−)]: CHEBI:30031; formula C4H4O4, charge -2; SMILES O=C([O-])CCC(=O)[O-]
- CO2 [carbon dioxide]: CHEBI:16526; formula CO2, charge 0; SMILES O=C=O
Reaction SMILES (left to right): *O[C@H]1C[C@H](N2C=C(C)C(N)=NC2=O)O[C@@H]1COP(*)(=O)[O-].O=C([O-])CCC(=O)C(=O)[O-].O=O>>*O[C@H]1C[C@H](N2C=C(CO)C(N)=NC2=O)O[C@@H]1COP(*)(=O)[O-].O=C([O-])CCC(=O)[O-].O=C=O
Status: approved, chemically balanced.

Enzymes curated in Swiss-Prot (11 proteins, 6 organisms):
- Homo sapiens (Human): TET3 (O43151; physiological direction left-to-right; experimental; PMID:31928709); TET2 (Q6N021; physiological direction left-to-right; experimental; PMID:24315485, PMID:32518946); TET1 (Q8NFU7; experimental; PMID:19372391, PMID:21496894)
- Mus musculus (Mouse): Tet1 (Q3URK3; experimental; PMID:20639862, PMID:21778364); Tet2 (Q4JK59; physiological direction left-to-right; experimental; PMID:20639862, PMID:21057493, PMID:21778364, PMID:21817016); Tet3 (Q8BG87; experimental; PMID:20639862, PMID:21778364, PMID:23690950, PMID:26774490)
- Naegleria gruberi (Amoeba): TET1 (D2W6T1; experimental; PMID:24390346, PMID:26323320)
- Xenopus laevis (African clawed frog): tet3-a (A0A1L8GSA2; experimental; PMID:23217707); tet3-b (K9JHZ4; experimental; PMID:23217707)
- Xenopus tropicalis (Western clawed frog) (Silurana tropicalis): tet3 (A0JP82; experimental; PMID:23217707)
- Drosophila melanogaster (Fruit fly): Tet (M9NEY8; curator inference; PMID:25936838)

Literature: PMID:21496894, PMID:19372391, PMID:24315485

Enzyme classification: EC 1.14.11.80, methylcytosine dioxygenase
Gene Ontology function: GO:0070579 DNA 5-methylcytosine dioxygenase activity
Cross-references: MetaCyc RXN-23268; KEGG R11030
Rhea entry RHEA:52636.
